Demeclocycline Action Pathway
Source: PathBank, through Pathway Commons. Organism: Homo sapiens.
Genes (0): 
Small molecules (3): ATP; adenosine 5'-monophosphate; diphosphate(4-)
These relations were computed from reaction records, so a cited paper may support only one of the underlying steps.

Relations between its molecules:
- ATP is used to produce adenosine 5'-monophosphate, diphosphate(4-).